Pathway figure: Cellular microdomains for nitric oxide signaling in endothelium and red blood cells
Paper: Cellular microdomains for nitric oxide signaling in endothelium and red blood cells. Francesca Leo, et al. Nitric Oxide. ;96:44-53. PMC7295034, F1

Caption: NO signaling microdomains can be found either on the luminal side of the EC cell membrane, or between cells as junctional complexes and MEJs. Mechanical forces or receptor activating substrates lead to the activation of NO signaling at those signaling microdomains. As demonstrated in this figure, eNOS is activated downstream of extracellular signals ,channel activation, or shear stress, which all ultimately either increase intracellular Ca2+, alter eNOS phosphorylation, or provide more substrate . On the luminal surface of EC membranes, shear stress activated ion channels, the glycocalyx, GPCR and Cav-1 can lead to an influx of calcium, activating eNOS by the Ca2+/CAM-pathway. The direct association of Cav-1 to eNOS in contrast inhibits the enzyme activity. Heat shock proteins (HSP) are binding partners of eNOS, increasing the activity (HSP90) or downregulating activity (HSP70) via CHIP and trafficking eNOS into the Golgi complex. Integrins bind to collagen and laminin, activating eNOS via the PI3-aktkinase pathway. Moreover, influences the polymerization state of actin filaments the eNOS activity. Between EC are junctional complexes, regulating eNOS via PYK-2 or PI3-akt-kinase pathway. In resistance vessels, MEJ are a heterocellular communication microdomain between EC and SMC. Hemoglobin α, enriched in MEJ, forms a complex with eNOS and the reductase CytB5R3. The diffusion of eNOS generated NO is tightly dependent of the redox state of Hbα. When Hbα resides in the Fe3+ state, NO is able to diffuse to the smooth muscle cell layer; however, if it is reduced to Fe2+ by CytB5R3, NO will be scavenged by Hbα. CAT-1 is sensitive to shear stress, increasing the transport velocity of L-Arginine, the substrate for eNOS. GPCR: G-protein coupled receptor, PKA: protein kinase a, PKB: protein kinase B, CaM:Calmodulin, PYK2: proline-rich tyrosine kinase 2, HSP: heat shock protein, CHIP: C-terminal Hsp70-interacting protein, CAT-1: cationic amino acid transporter, CytB5R3: cytochrome b 5 reductase 3, MEJ: MEJs, NO: nitric oxide.
